One subsystem of Genome-scale metabolic model of Staphylococcus epidermidis ATCC 12228 (BioModels MODEL2012220002), a genome-scale metabolic model of Staphylococcus epidermidis ATCC 12228: 2 reactions and 1 gene.

- H2O + 2-Hydroxyhepta-2-4-dienedioate -> 2,4-Dihydroxyhept-2-enedioate in the cytosol. 2hh24dd hydratase, encoded by NP_765911.1. MetaNetX MNXR137939, MNXR81344.
- H2O + 2-Oxopent-4-enoate -> 4-Hydroxy-2-oxopentanoate in the cytosol. 2-oxopent-4-enoate hydratase (EC 4.2.1.80), encoded by NP_765911.1. Rhea 22580, 22581; KEGG R02601; MetaNetX MNXR126136, MNXR102198.

Subsystem: sep00622